Regulon: FMN regulon
Species: Streptomyces griseus subsp. griseus NBRC 13350
Database: RegPrecise 3
Biological process: Riboflavin biosynthesis
Effector: Flavin mononucleotide
Regulator family: RF00050
Regulog: FMN - Streptomycetaceae
Regulator type: RNA regulatory element
Size: 5 genes in 1 operons
Method: comparative genomics reconstruction; positions are relative to the first gene's start codon

Regulated operons:
Operon ribD-ribE-pnuX-SGR_6092-ribH
  Element: AGCGCACTCCGGGGT... at -303 (score 85.8)
  ribD (SGR_6089): Diaminohydroxyphosphoribosylaminopyrimidine deaminase (EC 3.5.4.26) / 5-amino-6-(5-phosphoribosylamino)uracil reductase (EC 1.1.1.193)
  ribE (SGR_6090): Riboflavin synthase alpha chain (EC 2.5.1.9)
  pnuX (SGR_6091): Riboflavin transporter PnuX
  SGR_6092: 3,4-dihydroxy-2-butanone 4-phosphate synthase / GTP cyclohydrolase II (EC 3.5.4.25)
  ribH (SGR_6093): 6,7-dimethyl-8-ribityllumazine synthase (EC 2.5.1.9)
